Iron-sulfur cluster biosynthesis in Debaryomyces hansenii (strain ATCC 36239 / CBS 767 / BCRC 21394 / JCM 1990 / NBRC 0083 / IGC 2968) (Yeast) (Torulaspora hansenii)

Class: Cofactor biosynthesis

Member: Iron sulfur cluster assembly protein 1, mitochondrial, gene ISU1 (DEHA2G23958g), UniProt Q6BGU0
  Cofactors: [2Fe-2S] cluster
  Location: Mitochondrion matrix
  Function: Scaffold protein for the de novo synthesis of iron-sulfur (Fe-S) clusters within mitochondria, which is required for maturation of both mitochondrial and cytoplasmic [2Fe-2S] and [4Fe-4S] proteins. First, a [2Fe-2S] cluster is transiently assembled on the scaffold protein ISU1. In a second step, the cluster is released from ISU1, transferred to a glutaredoxin, followed by the formation of mitochondrial [2Fe-2S] proteins, the synthesis of [4Fe-4S] clusters and their target-specific insertion into the recipient apoproteins. Cluster assembly on ISU1 depends on the function of the cysteine desulfurase complex NFS1-ISD11, which serves as the sulfur donor for cluster synthesis, the iron-binding protein frataxin as the putative iron donor, and the electron transfer chain comprised of ferredoxin reductase and ferredoxin, which receive their electrons from NADH.
  Evidence for the pathway: by similarity
